Pathway: phospholipid metabolism
Organism: Bacillus cereus (strain ATCC 10987 / NRS 248)

Class: Lipid metabolism

Member: Phosphate acyltransferase, gene plsX (BCE_3895), UniProt Q732L7, EC 2.3.1.274
  a fatty acyl-[ACP] + phosphate = an acyl phosphate + holo-[ACP] [RHEA:42292]
  Location: Cytoplasm
  Function: Catalyzes the reversible formation of acyl-phosphate (acyl-PO(4)) from acyl-[acyl-carrier-protein] (acyl-ACP). This enzyme utilizes acyl-ACP as fatty acyl donor, but not acyl-CoA.
  Evidence for the pathway: by sequence model
Member: Glycerol-3-phosphate acyltransferase 1, gene plsY1 (BCE_2500), UniProt Q737Z5, EC 2.3.1.275
  an acyl phosphate + sn-glycerol 3-phosphate = a 1-acyl-sn-glycero-3-phosphate + phosphate [RHEA:34075]
  Location: Cell membrane; Multi-pass membrane protein
  Function: Catalyzes the transfer of an acyl group from acyl-phosphate (acyl-PO(4)) to glycerol-3-phosphate (G3P) to form lysophosphatidic acid (LPA). This enzyme utilizes acyl-phosphate as fatty acyl donor, but not acyl-CoA or acyl-ACP.
  Evidence for the pathway: by sequence model
Member: Glycerol-3-phosphate acyltransferase 2, gene plsY2 (BCE_3624), UniProt Q733N4, EC 2.3.1.275
  an acyl phosphate + sn-glycerol 3-phosphate = a 1-acyl-sn-glycero-3-phosphate + phosphate [RHEA:34075]
  Location: Cell membrane; Multi-pass membrane protein
  Evidence for the pathway: by sequence model
